Pathway: UDP-N-acetyl-alpha-D-glucosamine biosynthesis
Organism: Acinetobacter baumannii (strain SDF)

Class: Nucleotide-sugar biosynthesis

Sub-pathway: N-acetyl-alpha-D-glucosamine 1-phosphate from alpha-D-glucosamine 6-phosphate (route II)
Step 2 of 2: Bifunctional protein GlmU, gene glmU (ABSDF3568), UniProt B0VPT6, EC 2.7.7.23, 2.3.1.157
  alpha-D-glucosamine 1-phosphate + acetyl-CoA = N-acetyl-alpha-D-glucosamine 1-phosphate + CoA + H(+) [RHEA:13725]
  N-acetyl-alpha-D-glucosamine 1-phosphate + UTP + H(+) = UDP-N-acetyl-alpha-D-glucosamine + diphosphate [RHEA:13509]
  Cofactors: Mg(2+)
  Location: Cytoplasm
  Evidence for the pathway: by sequence model

Sub-pathway: UDP-N-acetyl-alpha-D-glucosamine from N-acetyl-alpha-D-glucosamine 1-phosphate
Step 1 of 1: Bifunctional protein GlmU, gene glmU (ABSDF3568), UniProt B0VPT6, EC 2.7.7.23, 2.3.1.157
  alpha-D-glucosamine 1-phosphate + acetyl-CoA = N-acetyl-alpha-D-glucosamine 1-phosphate + CoA + H(+) [RHEA:13725]
  N-acetyl-alpha-D-glucosamine 1-phosphate + UTP + H(+) = UDP-N-acetyl-alpha-D-glucosamine + diphosphate [RHEA:13509]
  Cofactors: Mg(2+)
  Location: Cytoplasm
  Evidence for the pathway: by sequence model
